DNA repair map: HR
Atlas of Cancer Signalling Network. Organism: Homo sapiens.

Homologous recombination is a type of genetic recombination and DNA repair pathwat in which genetic material is exchanged between two similar or identical strands of DNA. The process involves several steps of physical breaking, crossing over with sister chromatide to use it as a template for accurate gap re-feeling in the damaged strand and rejoining of DNA. This pathway does not introduce mutations in to the DNA. due to accurate repair of double-strand breaks during S-phase of the cell cycle when two sister chromatides are available. PMID:22258607 PMID:22918414 PMID:20723763 PMID:22920291 ======== References ========

Steps:
- Intact_DNA gene [Nucleus] => Deaminated_alkylated_mismatched_base gene [Nucleus] (catalysed by IR [Nucleus], Alkylating agents [Nucleus], ROS [Nucleus], Lipid peroxides [Nucleus]; http://dnatraffic.ibb.waw.pl/classification/dna_damages For BER activation by IR For BER activation by ROS; PMID 22258607, 19267553, 18256616, 19414382, 21204762, 20832016, 17892593, 23249296, 22122466, 20510258, 21251944, 23311711)
- Intact_DNA gene [Nucleus] => Oxidized_ring-saturated_hydrolysed_base gene [Nucleus] (catalysed by ROS [Nucleus], IR [Nucleus], Lipid peroxides [Nucleus], Alkylating agents [Nucleus]; For BER activation by ROS; PMID 23249296, 22122466, 20510258, 21251944, 23311711)
- Deaminated_alkylated_mismatched_base gene [Nucleus] => HR_DNA_st1 gene [Nucleus] (catalysed by S phase [Nucleus])
- PARP1 [Nucleus] => PARP1 {phosphorylated} [Nucleus] (requires Deaminated_alkylated_mismatched_base gene [Nucleus], Oxidized_ring-saturated_hydrolysed_base gene [Nucleus]; catalysed by ATR {phosphorylated, active} [Nucleus], ATM {phosphorylated at S1981, phosphorylated at S367, phosphorylated at S1893, active} [Nucleus])
- PARP2 [Nucleus] => PARP2 {phosphorylated} [Nucleus] (requires Oxidized_ring-saturated_hydrolysed_base gene [Nucleus], Deaminated_alkylated_mismatched_base gene [Nucleus]; catalysed by ATR {phosphorylated, active} [Nucleus], ATM {phosphorylated at S1981, phosphorylated at S367, phosphorylated at S1893, active} [Nucleus])
- ATM [Nucleus] => ATM {phosphorylated at S1981, phosphorylated at S367, phosphorylated at S1893, active} [Nucleus] (requires HR_DNA_st1 gene [Nucleus]; modulated by MRE11*/NBS*/RAD50 (MRE11 {active}:RAD50:NBS1 {phosphorylated at S343}) [Nucleus], ATM/H2AX*/MDC1/MRE11*/NBS*/RAD50 (MRE11:H2AFX {phosphorylated at S139, ubiquitinated}:ATM {phosphorylated at S1981, phosphorylated at S367, phosphorylated at S1893, active}:RAD50:MDC1 {phosphorylated}:NBS1 {phosphorylated at S343}) [Nucleus], PPP5C [Nucleus]; catalysed by ATM [Nucleus], CDK5 [Nucleus]; Auto-phosphorylation of ATM in response to DNA DSB: Amplification of ATM auto-phosphorylation by the complex ATM:MRNcomplex:H2AX:MDC1CDK5 phosphorylates and activates ATM; PMID 16332722, 17303408, 12556884, 16858402, 19151707)
- MRE11 [Nucleus] + RAD50 [Nucleus] + NBS1 {phosphorylated at S343} [Nucleus] => MRE11*/NBS*/RAD50 (MRE11 {active}:RAD50:NBS1 {phosphorylated at S343}) [Nucleus] (association; requires HR_DNA_st1 gene [Nucleus]; MRN complex: Double strand breaks sensor. MRN complex association is a first event after the DNA damage.; PMID 16531125, 17303408)
- BRCA1/CtIP (CTIP {phosphorylated at S372, phosphorylated at T847, phosphorylated at S267, ubiquitinated at BRCA1-dep}:BRCA1 {phosphorylated at S988, phosphorylated at S1387, phosphorylated at S1423, phosphorylated at S1497, phosphorylated at S1524, active}) [Nucleus] + MRE11*/NBS*/RAD50 (MRE11 {active}:RAD50:NBS1 {phosphorylated at S343}) [Nucleus] + PARP1 {phosphorylated}:PARP2 {phosphorylated} [Nucleus] => BRCA1/CtIP*/MRE11*/PARP1/PARP2/NBS*/RAD50 (RAD50:MRE11 {active}:BRCA1:CTIP {phosphorylated at S372, phosphorylated at T847, phosphorylated at S267, ubiquitinated at BRCA1-dep}:NBS1 {phosphorylated at S343}:PARP1 {phosphorylated}:PARP2 {phosphorylated}) [Nucleus] (association; requires HR_DNA_st1 gene [Nucleus]; PMID 18171670)
- HR_DNA_st1 gene [Nucleus] => HR_DNA_st2 gene [Nucleus] (catalysed by BRCA1/CtIP*/MRE11*/PARP1/PARP2/NBS*/RAD50 (RAD50:MRE11 {active}:BRCA1:CTIP {phosphorylated at S372, phosphorylated at T847, phosphorylated at S267, ubiquitinated at BRCA1-dep}:NBS1 {phosphorylated at S343}:PARP1 {phosphorylated}:PARP2 {phosphorylated}) [Nucleus], SMC5:SMC6 [Nucleus], ATM/MRE11*/NBS*/RAD50 (ATM {phosphorylated at S1981, phosphorylated at S367, phosphorylated at S1893, active}:RAD50:MRE11:NBS1 {phosphorylated at S343}) [Nucleus], BLM:EXO1 {active} [Nucleus], BRCA2:FANCG {phosphorylated at S7}:XRCC3:FANCC [Nucleus], SMC1 {phosphorylated at S957}:SMC3 {phosphorylated at S1083} [Nucleus], S phase [Nucleus]; modulated by H2AX*/MDC1 (H2AFX {phosphorylated at S139, ubiquitinated}:MDC1 {phosphorylated}) [Nucleus], POLI [Nucleus], RNF8:MDC1 {phosphorylated} [Nucleus]; possibly catalysed by TOP3A:BLM {active}:RMI1 [Nucleus]; inhibited by RECQL5 [Nucleus], TP53BP1 [Nucleus], PCNA [Nucleus]; For regulation of HR by cell cycle. CDK1 is essential to switch cells from C_NHEJ to HR during S/G2 phase: The complex BRCA2:FANCC:FANCG:XRCC3 activates HR: For role of BLM:TOP3:RMI1 complex in the HR resection step: For central role of the MRN complex and CtIP in the resection of the DNA that turns on the HR and off C_NHEJ: For inhibition of HR by RECQ5: For role of CDC2 (CDK1) in DNA resection initiation in S/G2 phase, HR initiation: RNF8:MDC1 complex recruit HR-related proteins by this shifting from C_NHEJ to HR: SUMOlated PCNA recognizes stalled replication fork and blocks homologous recombination, re-orients toward TLS; PMID 18171670, 20064462, 15496928, 18212739, 19490890, 20021983, 19270065, 15655342, 15549137, 18001825, 19217833)
- PARP2 {phosphorylated} [Nucleus] + PARP1 {phosphorylated} [Nucleus] => PARP1 {phosphorylated}:PARP2 {phosphorylated} [Nucleus] (association; requires HR_DNA_st1 gene [Nucleus])
- EXO1 [Nucleus] => EXO1 {phosphorylated at S692, phosphorylated at S372, phosphorylated at S567, phosphorylated at S587} [Nucleus] (catalysed by ATR {phosphorylated, active} [Nucleus], CHEK2 {phosphorylated, active} [Nucleus], ATM {phosphorylated at S1981, phosphorylated at S367, phosphorylated at S1893, active} [Nucleus]; modulated by TP53BP1 [Nucleus]; For inactivation of EXO1 by 53BP1-mediated phosphorylation: ATM and ATR phosphorylate EXO1 and lead to EXO1 ubiquitination and degradation:; PMID 18756267, 15867354, 18048416, 11438669, 20019063)
- ATM {phosphorylated at S1981, phosphorylated at S367, phosphorylated at S1893, active} [Nucleus] + MRE11*/NBS*/RAD50 (MRE11 {active}:RAD50:NBS1 {phosphorylated at S343}) [Nucleus] => ATM/MRE11*/NBS*/RAD50 (ATM {phosphorylated at S1981, phosphorylated at S367, phosphorylated at S1893, active}:RAD50:MRE11:NBS1 {phosphorylated at S343}) [Nucleus] (association; PMID 17303408, 16163361, 15964794)
- SMARCAL1 [Nucleus] => SMARCAL1 {phosphorylated} [Nucleus] (catalysed by ATM {phosphorylated at S1981, phosphorylated at S367, phosphorylated at S1893, active} [Nucleus], ATR {phosphorylated, active} [Nucleus], 2xDNA-PK {active} [Nucleus]; PMID 19841479, 19793861)
- MDC1 [Nucleus] => MDC1 {phosphorylated} [Nucleus] (catalysed by ATM {phosphorylated at S1981, phosphorylated at S367, phosphorylated at S1893, active} [Nucleus], CK2 {phosphorylated} [Nucleus]; PMID 18006705, 18583988)
- BRCA1 [Nucleus] => BRCA1 {phosphorylated at S988, phosphorylated at S1387, phosphorylated at S1423, phosphorylated at S1497, phosphorylated at S1524, active} [Nucleus] (catalysed by ATR {phosphorylated, active} [Nucleus], ATM {phosphorylated at S1981, phosphorylated at S367, phosphorylated at S1893, active} [Nucleus], CHEK2 {phosphorylated, active} [Nucleus])
- SMC1 [Nucleus] => SMC1 {phosphorylated at S957, phosphorylated at S966} [Nucleus] (catalysed by ATM {phosphorylated at S1981, phosphorylated at S367, phosphorylated at S1893, active} [Nucleus], ATR {phosphorylated, active} [Nucleus])
- SMC3 [Nucleus] => SMC3 {phosphorylated at S1083} [Nucleus] (catalysed by ATM {phosphorylated at S1981, phosphorylated at S367, phosphorylated at S1893, active} [Nucleus], ATR {phosphorylated, active} [Nucleus])
- ATM/MRE11*/NBS*/RAD50 (ATM {phosphorylated at S1981, phosphorylated at S367, phosphorylated at S1893, active}:RAD50:MRE11:NBS1 {phosphorylated at S343}) [Nucleus] + H2AX*/MDC1 (H2AFX {phosphorylated at S139, ubiquitinated}:MDC1 {phosphorylated}) [Nucleus] => ATM/H2AX*/MDC1/MRE11*/NBS*/RAD50 (MRE11:H2AFX {phosphorylated at S139, ubiquitinated}:ATM {phosphorylated at S1981, phosphorylated at S367, phosphorylated at S1893, active}:RAD50:MDC1 {phosphorylated}:NBS1 {phosphorylated at S343}) [Nucleus] (association)
- H2AFX {phosphorylated at S139, ubiquitinated} [Nucleus] + MDC1 {phosphorylated} [Nucleus] => H2AX*/MDC1 (H2AFX {phosphorylated at S139, ubiquitinated}:MDC1 {phosphorylated}) [Nucleus] (association; PMID 17303408, 16377563)
- RNF8 [Nucleus] + MDC1 {phosphorylated} [Nucleus] => RNF8:MDC1 {phosphorylated} [Nucleus] (association)
- HR_DNA_st2 gene [Nucleus] => HR_DNA_st3 gene [Nucleus] (catalysed by RPA2:RPA1:RPA3 [Nucleus], BARD1/BRCA1/BRACA2/BRIT1*/DSS1*/FANCD2/FANCN*/RAD51/RAD52/SFPQ/XRCC2/XRCC3 (RAD52:FANCN:FANCD2 {ubiquitinated at K561, phosphorylated}:XRCC2:XRCC3:RAD51 {active}:DSS1:BRCA2 {active}:BRCA1:BARD1:BRIT1:SFPQ) [Nucleus], DNA2 [Nucleus], BRCA1/FANCJ (FANCJ {phosphorylated at S990}:BRCA1) [Nucleus], RPA complex:SMARCAL1 (RPA3:RPA1:SMARCAL1 {phosphorylated}:RPA2) [Nucleus]; modulated by H2AX*/MDC1 (H2AFX {phosphorylated at S139, ubiquitinated}:MDC1 {phosphorylated}) [Nucleus], UBE2N [Nucleus], BRCA1/BRCA2/FANCD2/FANCI/H2AX*/NBS*/PCNA/RAD51/Tip60 (FANCI {phosphorylated}:FANCD2 {phosphorylated}:BRCA2:BRCA1:PCNA:H2AFX {phosphorylated at S139, ubiquitinated}:RAD51:NBS1 {phosphorylated at S343}:TIP60) [Nucleus], MCM8*/MCM9 (MCM9:MCM8) [Nucleus]; Regulation of HR DNA repair foci formation regulation by UBc13: For role of SMARCAL1/RPA in stalled relication fork repair and in the homologous recombination: MCM8*/MCM9* colocolize at RAD51 filament and reqired for interstrand crosslinks repair; PMID 17349954, 19841479, 19793861, 19793862, 22771115)
- HR_DNA_st3 gene [Nucleus] => HR_DNA_st4 gene [Nucleus] (catalysed by POLN/HEL308 (HEL308:POLN) [Nucleus], BRCA2:FANCJ {active}:FANCN:FANCD2 {phosphorylated}:FANCI {phosphorylated}:BRCA1:RPA2:RPA3:RPA1 [Nucleus], POLH [Nucleus], DNA2 [Nucleus]; modulated by POLN:FANCD2 {ubiquitinated at K561, phosphorylated}:FANCI {ubiquitinated at K523, phosphorylated} [Nucleus]; POLH participates in the D-loop formation in HR: Complex PolN:HEL308 participates in HR and in Fanconi; PMID 19686080, 16337602, 16337601, 19995904)
- HR_DNA_st4 gene [Nucleus] => HR_DNA_st5 gene [Nucleus] (catalysed by POLD [Nucleus])
- HR_DNA_st5 gene [Nucleus] => HR_DNA_st6 gene [Nucleus] (catalysed by RAD54 [Nucleus], WRN [Nucleus], RECQL5 [Nucleus], TOP3A:BLM {active}:RMI1 [Nucleus], EME1/MUS81/SNM1B (EME1:MUS81:SNM1B) [Nucleus], GEN1 [Nucleus], EME1:CDK5:STAT3 {phosphorylated at Ser727} [Nucleus])
- HR_DNA_st6 gene [Nucleus] => HR_DNA_st7 gene [Nucleus] (catalysed by PARP*/LIG3/PCNA (LIG1 {active}:PCNA:PARP1 {phosphorylated}) [Nucleus])
- BARD1 [Nucleus] + BRCA1 {phosphorylated at S988, phosphorylated at S1387, phosphorylated at S1423, phosphorylated at S1497, phosphorylated at S1524, active} [Nucleus] => BARD1:BRCA1 [Nucleus] (association)
- FANCI {ubiquitinated at K523, phosphorylated}:FANCD2 {ubiquitinated at K561, phosphorylated} [Nucleus] + BRCA1 {phosphorylated at S988, phosphorylated at S1387, phosphorylated at S1423, phosphorylated at S1497, phosphorylated at S1524, active} [Nucleus] + BRCA2 [Nucleus] + NBS1 {phosphorylated at S343} [Nucleus] + RAD51 [Nucleus] + PCNA [Nucleus] + H2AFX {phosphorylated at S139, ubiquitinated} [Nucleus] + TIP60 [Nucleus] => BRCA1/BRCA2/FANCD2/FANCI/H2AX*/NBS*/PCNA/RAD51/Tip60 (BRCA2:BRCA1:PCNA:H2AFX {phosphorylated at S139, ubiquitinated}:RAD51:TIP60:FANCD2 {ubiquitinated at K561, phosphorylated}:FANCI {ubiquitinated at K523, phosphorylated}:NBS1 {phosphorylated at S343}) [Nucleus] (association; Fanconi recognition complex as FA core complex recruits NER, HR, TLS proteins that collectively repair the ICL. If Fanconi proteins participating in the recognition are dysactivated, there is no any other mechanism to recognize ILSs, therefore, even if NER, HR and TLS are correct, they will not perform the repair without core Fanconi proteins.; PMID 19686080)
- BRCA1 {phosphorylated at S988, phosphorylated at S1387, phosphorylated at S1423, phosphorylated at S1497, phosphorylated at S1524, active} [Nucleus] + BRCA2 [Nucleus] + FANCJ [Nucleus] + RPA2:RPA1:RPA3 [Nucleus] + FANCN [Nucleus] + FANCI {ubiquitinated at K523, phosphorylated}:FANCD2 {ubiquitinated at K561, phosphorylated} [Nucleus] => FANCI {ubiquitinated at K523, phosphorylated}:FANCD2 {ubiquitinated at K561, phosphorylated}:BRCA2:BRCA1:FANCJ {active}:FANCN:RPA1:RPA2:RPA3 [Nucleus] (association)
- FANCJ {phosphorylated at S990} [Nucleus] + BRCA1 {phosphorylated at S988, phosphorylated at S1387, phosphorylated at S1423, phosphorylated at S1497, phosphorylated at S1524, active} [Nucleus] => BRCA1/FANCJ (FANCJ {phosphorylated at S990}:BRCA1) [Nucleus] (association; PMID 15242590)
- RAD51:XRCC2:XRCC3 [Nucleus] + BARD1:BRCA1 [Nucleus] + RAD52 [Nucleus] + BRCA2/DSS1 (BRCA2:DSS1) [Nucleus] + FANCN [Nucleus] + FANCD2 {ubiquitinated at K561, phosphorylated} [Nucleus] + BRIT1 [Nucleus] + SFPQ [Nucleus] => BARD1/BRCA1/BRACA2/BRIT1*/DSS1*/FANCD2/FANCN*/RAD51/RAD52/SFPQ/XRCC2/XRCC3 (RAD52:FANCN:FANCD2 {ubiquitinated at K561, phosphorylated}:XRCC2:XRCC3:RAD51 {active}:DSS1:BRCA2 {active}:BRCA1:BARD1:BRIT1:SFPQ) [Nucleus] (association; Link between Fanconi and HR:; PMID 15650050, 19686080)
- BRCA1/BRCA2/FANCD2/FANCI/H2AX*/NBS*/PCNA/RAD51/Tip60 (BRCA2:BRCA1:PCNA:H2AFX {phosphorylated at S139, ubiquitinated}:RAD51:TIP60:FANCD2 {ubiquitinated at K561, phosphorylated}:FANCI {ubiquitinated at K523, phosphorylated}:NBS1 {phosphorylated at S343}) [Nucleus] => BRCA1/BRCA2/FANCD2/FANCI/H2AX*/NBS*/PCNA/RAD51/Tip60 (FANCI {phosphorylated}:FANCD2 {phosphorylated}:BRCA2:BRCA1:PCNA:H2AFX {phosphorylated at S139, ubiquitinated}:RAD51:NBS1 {phosphorylated at S343}:TIP60) [Nucleus] (catalysed by UAF1:USP1 {phosphorylated} [Nucleus]; Fanconi pathway is regulated at two levels:1. FANCD2 and FANCI uiquitination by UBE2T for Fanconi foci association. Followed by FANCD2 and FANCI DE-uiquitination by USP1/UAF1 to allow the repair process:; PMID 19217432, 18082604, 19075014, 18082605, 19264559)
- FANCI {ubiquitinated at K523, phosphorylated}:FANCD2 {ubiquitinated at K561, phosphorylated}:BRCA2:BRCA1:FANCJ {active}:FANCN:RPA1:RPA2:RPA3 [Nucleus] => BRCA2:FANCJ {active}:FANCN:FANCD2 {phosphorylated}:FANCI {phosphorylated}:BRCA1:RPA2:RPA3:RPA1 [Nucleus] (catalysed by UAF1:USP1 {phosphorylated} [Nucleus]; Fanconi pathway is regulated at two levels:1. FANCD2 and FANCI uiquitination by UBE2T for Fanconi foci association. Followed by FANCD2 and FANCI DE-uiquitination by USP1/UAF1 to allow the repair process:; PMID 19217432, 18082604, 19075014, 18082605, 19264559)
- SMC1 {phosphorylated at S957, phosphorylated at S966} [Nucleus] + SMC3 {phosphorylated at S1083} [Nucleus] => SMC1 {phosphorylated at S957}:SMC3 {phosphorylated at S1083} [Nucleus] (association)
- PARP1 {phosphorylated} [Nucleus] => PARP1 [Nucleus] (catalysed by PARG [Nucleus])
- WRN [Nucleus] => WRN [Nucleus] (catalysed by PARP1 {phosphorylated} [Nucleus]; PMID 23082994)
- PARP1 [Nucleus] => PARP1 {phosphorylated at Ser782, phosphorylated at Ser786, phosphorylated at Ser785} [Nucleus] (catalysed by CDK5 [Nucleus]; Triple phosphorylation by CDK5 inhibits PARP1; PMID 21922195)
- PARP2 {phosphorylated} [Nucleus] => PARP2 [Nucleus] (catalysed by PARG [Nucleus])
- Oxidized_ring-saturated_hydrolysed_base gene [Nucleus] => HR_DNA_st1 gene [Nucleus] (catalysed by S phase [Nucleus])
- Intact_DNA gene [Nucleus] => HR_DNA_st1 gene [Nucleus] (catalysed by IR [Nucleus], UV [Nucleus], Interstrand crosslinking agents [Nucleus], Alkylating agents [Nucleus], Topoisomerase inhibitors [Nucleus], Replication error [Nucleus], Dbait [Nucleus]; http://dnatraffic.ibb.waw.pl/classification/dna_damages FOR HR activation by IR For HR activation by UV Interstrand crosslinking agents activate HR Topoisomerate inhibitors bloch double strand DNA repair by HR, C_NHEJ and Fanconi pathways For HR FOR Fanconi For activation by Dbait; PMID 22258607, 19267553, 18256616, 20723763, 21885354, 22987150, 20206282, 19398948, 1575062, 21701511, 23259582, 22123462, 20693240, 21414716, 23157317, 22068457, 22815765, 22042585, 19621083)
- Stalled_replication_fork gene [Nucleus] => Double_strand_breaks_DSB gene [Nucleus] (catalysed by Replication error [Nucleus])
- Double_strand_breaks_DSB gene [Nucleus] => HR_DNA_st1 gene [Nucleus] (several steps; reactionType:is.a)
- Intact_DNA gene [Nucleus] => Single_strand_breaks_SSB gene [Nucleus]
- Intact_DNA gene [Nucleus] => Bbulky_adducts gene [Nucleus]
- Intact_DNA gene [Nucleus] => Intrastrand_crosslinks gene [Nucleus]
- Single_strand_breaks_SSB gene [Nucleus] => Double_strand_breaks_DSB gene [Nucleus] (catalysed by S phase [Nucleus]; SSB convert to DSB in S phase during DNA replication)
- Bbulky_adducts gene [Nucleus] => Interstrand_crosslinks_ICL gene [Nucleus] (catalysed by S phase [Nucleus]; Bulky adducts convert to ICL during DNA replication in S phase)
- Interstrand_crosslinks_ICL gene [Nucleus] => Stalled_replication_fork gene [Nucleus] (catalysed by S phase [Nucleus])
- Interstrand_crosslinks_ICL gene [Nucleus] => HR_DNA_st1 gene [Nucleus] (several steps; reactionType:is.a)
- Intrastrand_crosslinks gene [Nucleus] => Stalled_replication_fork gene [Nucleus] (catalysed by S phase [Nucleus])
- SMC5 [Nucleus] + SMC6 [Nucleus] => SMC5:SMC6 [Nucleus] (association)
- NBS1 [Nucleus] => NBS1 {phosphorylated at S343} [Nucleus] (catalysed by ATR {phosphorylated, active} [Nucleus]; Phosphorylation of NBS1 by ATR in response to crosslink-activation of S phase checkpoint; PMID 15136767, 14988723)
- XRCC3 [Nucleus] + XRCC2 [Nucleus] + RAD51 [Nucleus] => RAD51:XRCC2:XRCC3 [Nucleus] (association)
- FANCG {phosphorylated at S7} [Nucleus] + BRCA2 [Nucleus] + XRCC3 [Nucleus] => BRCA2:FANCG {phosphorylated at S7}:XRCC3:FANCC [Nucleus] (association; The complex activates HR; PMID 18212739)
- BRCA2 [Nucleus] + DSS1 [Nucleus] => BRCA2/DSS1 (BRCA2:DSS1) [Nucleus] (association)
- EXO1 [Nucleus] + BLM [Nucleus] => BLM:EXO1 {active} [Nucleus] (association)
- TOP3A [Nucleus] + BLM [Nucleus] + RMI1 [Nucleus] => TOP3A:BLM {active}:RMI1 [Nucleus] (association; PMID 19490890)
- FANCJ [Nucleus] => FANCJ {phosphorylated at S990} [Nucleus]
- BRCA1 [Nucleus] => BRCA1 {phosphorylated at S308} [Nucleus] (catalysed by AURKA [Nucleus])
- BRCA1 {phosphorylated at S308} [Nucleus] + AURKA [Nucleus] => AURCA/BRCA1 (AURKA:BRCA1 {phosphorylated at S308}) [Nucleus] (association)
- BRCA1 [Nucleus] => BRCA1 {ubiquitinated} [Nucleus] (requires HSP90 [Nucleus]; HSP90 redirects BRCA1 to degradation, inhibits HR and G2/M chechpoint, increases sensitivity to cross-linking agents; PMID 22869732)
- FANCI {ubiquitinated at K523, phosphorylated}:FANCD2 {ubiquitinated at K561, phosphorylated} [Nucleus] + POLN [Nucleus] => POLN:FANCD2 {ubiquitinated at K561, phosphorylated}:FANCI {ubiquitinated at K523, phosphorylated} [Nucleus] (association)
- POLN [Nucleus] + HEL308 [Nucleus] => POLN/HEL308 (HEL308:POLN) [Nucleus] (association)
- EME1 [Nucleus] + STAT3 {phosphorylated at Ser727} [Nucleus] + CDK5 [Nucleus] => EME1:CDK5:STAT3 {phosphorylated at Ser727} [Nucleus] (association)
- EME1 [Nucleus] + MUS81 [Nucleus] + SNM1B [Nucleus] => EME1/MUS81/SNM1B (EME1:MUS81:SNM1B) [Nucleus] (association; For role of SNM1B in Fanconi and S-phase checkpoint; PMID 18469862)

Genes: RPA2, RAD52, PALB2, FANCD2, ATM, MRE11, RNF8, BRCA2, BRIP1, LIG1, PCNA, RPA1, RPA3, RBBP8, RAD50, BLM, EXO1, RAD51, RAD51B, RAD51C, RAD51D, XRCC2, XRCC3, SMC5, SMC6, TOP3A, RMI1, EME1, MUS81, DCLRE1B, BARD1, FANCI, WDR48, FANCG, FANCC, HELQ, POLN, H2AX, BRCA1, AURKA, SMARCAL1, SMC1A, SMC1B, SMC3, MCPH1, KAT5, SFPQ, NBN, MDC1, MCM8, MCM9, PARP1, PARP2, CDK5, STAT3, USP1, ATR, CHEK2, CSNK2A1, CSNK2A2, CSNK2B, CSNK2A3, PRKDC, DNA2, GEN1, HSP90AA1, HSP90AB1, HSP90AA2P, HSP90B1, PARG, POLD1, POLD2, POLD3, POLD4, POLH, POLI, PPP5C, RAD54B, RAD54L, RECQL5, TP53BP1, UBE2N, WRN

Small molecules and drugs: Alkylating agents*, Dbait*, Lipid peroxides*, ROS, Interstrand crosslinking agents*, Topoisomerase inhibitors*

Outcomes and processes: Replication error, S phase